Pathway figure: Ethanol signaling pathway that initiates neural crest apoptosis
Paper: CaMKII Activation Is a Novel Effector of Alcohol’s Neurotoxicity in Neural Crest Stem/Progenitor Cells. Ana Garic, et al. J Neurochem. ;118(4):646-657. PMC3137720, Figure 10

Caption: Ethanol signaling pathway that initiates neural crest apoptosis. Shown is a summary of published studies (; , 2006) and results herein. Ethanol interacts with a G-protein-coupled receptor (GPCR) of unknown identity to activate Gαi2/3 and Gβγ. Within seconds, the latter stimulates Phospholipase Cβ-mediated synthesis of inositol-1,4,5-trisphosphate (Ins(1,4,5)P3) and calcium release predominantly from intracellular stores. As shown here, the mobilized calcium interacts with calmodulin to activate pCaMKII and thereby initiate the cell death of neural crest and neuronal precursors. We found no evidence for PKC activation or contributions to this ethanol-induced cell death. “?” indicates that the contribution of this signal to ethanol-mediated cell death is unknown at this time.
